NAD salvage pathway III (to nicotinamide riboside)

Source: MetaCyc pathway diagram

Processes:
1. diphosphate + NAD+ => H+ + NMN + ATP
   catalysed by: NadM; nicotinamide mononucleotide adenylyltransferase [multifunctional]; PNAT-3; NadM (needs or is activated by sulfate); nicotinamide mononucleotide adenylyltransferase 1; nicotinamide mononucleotide adenylyltransferase 2; NadR; nicotinate nucleotide adenylyltransferase
2. NAD+ + H2O => NMN + AMP + 2 H+
   catalysed by: PnuE [outer membrane-bounded periplasmic space]; NADH pyrophosphatase 1; NAD pyrophosphatase; NadN [outer membrane-bounded periplasmic space] (inhibited by ADP [outer membrane-bounded periplasmic space], AMP [outer membrane-bounded periplasmic space])
3. NMN + H2O => phosphate + 1-(β-D ribofuranosyl)nicotinamide
   catalysed by: 5'-NT; NadN [outer membrane-bounded periplasmic space]; Hel
4. H+ + NMN + ADP => ATP + 1-(β-D ribofuranosyl)nicotinamide
   catalysed by: nicotinamide riboside kinase; NadR
5. NADP+ + H2O => NAD+ + phosphate
   catalysed by: PhoA; NADP phosphatase; Hel (needs or is activated by Cu2+) (inhibited by EDTA, molybdate, vanadate)

Identifier: NAD-BIOSYNTHESIS-II
